Complex I
Mus musculus, MitoCarta3.0 (Rath et al. 2021, PMID:33174596)

Parent terms: is a OXPHOS
Child terms with annotated genes: CI subunits (43); CI assembly factors (21)

CI subunits (43):
Ndufa7, Ndufs2, Ndufs1, Ndufv1, Ndufb9, Ndufb5, Ndufs8, Ndufa10, Ndufb8, Ndufb7, Ndufb10, mt-Nd5, mt-Nd4, mt-Nd6, Ndufb6, Ndufs6, Ndufb3, Ndufs5, Ndufa8, Ndufa1, Ndufa9, Ndufs3, Ndufa11, Ndufv2, Ndufc1,
Ndufb4, Ndufa2, Ndufa12, Ndufb2, Ndufs4, Ndufa13, Ndufa6, Ndufv3, mt-Nd4l, Ndufab1, mt-Nd2, Ndufs7, Ndufc2, Ndufa3, mt-Nd3, Ndufb11, Ndufa5, mt-Nd1

CI assembly factors (21):
Ndufaf3, Nubpl, Ndufaf7, Ndufaf1, Ecsit, Tmem70, Tmem186, Ndufaf8, Tmem126a, Foxred1, Dmac2, Ndufaf5, Lyrm2, Tmem126b, Acad9, Ndufaf2, Aifm1, Dmac1, Ndufaf4, Timmdc1, Ndufaf6
